Curated lipid reactions of one Homo sapiens enzyme (SwissLipids):

1. NAD+ + (3S)-hydroxyhexadecanoyl-CoA => 3-oxohexadecanoyl-CoA + NADH + H+ (RHEA:31160)
2. (2E)-hexadecenoyl-CoA + H2O => (3S)-hydroxyhexadecanoyl-CoA (RHEA:31165)
3. (2E)-hexadecenedioyl-CoA + H2O => (3S)-hydroxyhexadecanedioyl-CoA (RHEA:40260)
4. (3S)-hydroxyhexadecanedioyl-CoA + NAD+ => H+ + NADH + 3-oxohexadecanedioyl-CoA (RHEA:40268)

Together, these records describe EHHADH (Peroxisomal bifunctional enzyme, Q08426), Homo sapiens.